Relations of Homo sapiens QDPR in Comparative Toxicogenomics Database, through Pathway Commons
Pathway Commons computed the links between genes from records about chemicals. Many just mean that two genes share a chemical or a treatment in the cited papers.

QDPR has its expression controlled by FGF2 [PMID 37664457].
QDPR is affected by 2,2',4,4'-Tetrabromodiphenyl ether [PMID 31675489]; 2,4-dibromophenyl 2,4,6-tribromophenyl ether [PMID 31675489]; 4,4'-sulfonyldiphenol [PMID 34186270]; Bisphenol B [PMID 34186270]; CGP 52608 [PMID 28238834]; Resveratrol [PMID 23557933]; acrylamide [PMID 32763439]; all-trans-retinoic acid [PMID 33167477]; aristolochic acid A [PMID 33212167]; benzatropine [PMID 34122009]; benzo[a]pyrene [PMID 27901495]; bisphenol A [PMID 25181051, 29275510, 30903817, 32145629, 34947998, 35598803 and 1 more]; bisphenol F [PMID 34186270]; cadmium atom [PMID 24376830, 35301059]; cisplatin [PMID 24280081]; clozapine [PMID 34122009]; copper(II) sulfate [PMID 19549813]; cyclosporin A [PMID 20106945, 25562108]; decabromodiphenyl ether [PMID 31675489]; ethyl methanesulfonate [PMID 23649840]; ivermectin [PMID 32959892]; methotrexate [PMID 1793349]; methyl methanesulfonate [PMID 23649840]; paracetamol [PMID 29067470]; phenobarbital [PMID 19159669].
QDPR is affected by quercetin [PMID 21632981]; tunicamycin [PMID 22378314]; valproic acid [PMID 17292431, 20546886, 23179753, 25192806, 25979313, 28001369 and 1 more].
QDPR is in a complex with RORA.